[eIF5A protein]-deoxyhypusine (cpd41814) in ModelSEED biochemistry

Formed in:
- Spermidine + [eIF5A protein]-L-lysine <=> 1,3-Propanediamine + [eIF5A protein]-deoxyhypusine (rxn50169)
- NADH + H+ + [eIF5A protein]-N-(4-aminobutylidene)-L-lysine <=> NAD + [eIF5A protein]-deoxyhypusine (rxn53399)
Consumed in:
- O2 + Donor-H2 + [eIF5A protein]-deoxyhypusine <=> H2O + Sulfur-Acceptors + [eIF5A protein]-hypusine (rxn48881)